MNXR119353: reaction in the MetaNetX namespace

Reaction: 2 5,10-dihydro-9-dimethylallylphenazine 1-carboxylate + 2 H(+) + O2 = 2 Endophenazine A + 2 H2O
Mass and charge balanced.
Compounds:
- 5,10-dihydro-9-dimethylallylphenazine 1-carboxylate (MNXM146255; chebi:78313), C18H17N2O2, charge -1, SMILES CC(C)=CCC1=C2NC3=C(C(=O)[O-])C=CC=C3NC2=CC=C1
- H(+) (MNXM1; mnx:PROTON), H, charge 1, SMILES [H+]
- O2 (MNXM735438; chebi:15379), O2, charge 0, SMILES O=O
- Endophenazine A (MNXM149040; chebi:218214), C18H16N2O2, charge 0, SMILES CC(C)=CCC1=CC=CC2=NC3=CC=CC(C(=O)O)=C3N=C12
- H2O (WATER; mnx:WATER), H2O, charge 0, SMILES [H]O[H]

The same reaction in each source database:
- MetaCyc RXN-15416: 9-prenyl-5,10-dihydrophenazine-1-carboxylate + 0.5 dioxygen => endophenazine A + H2O
